A KEGG ortholog group

Pathways
* Two-component system (map02020)
* Quorum sensing (map02024)

Functional classification
* KEGG Orthology (KO) > Brite Hierarchies > Protein families: signaling and cellular processes > Two-component system
* Two-component system > Spo family > KinABCDE-Spo0FA (sporulation control)

This ortholog is two-component system, response regulator, stage 0 sporulation protein F.
KEGG ortholog K02490
Symbol: spo0F

Genes in model organisms
* Bacillus subtilis subsp. subtilis 168: spo0F

Cross-references
* COG: COG0784
* GO: 0000156

References
* Jiang M et al. Multiple histidine kinases regulate entry into stationary phase and sporulation in Bacillus subtilis. Mol Microbiol 38:535-42 (2000) doi:10.1046/j.1365-2958.2000.02148.x
* Parashar V et al. Structural basis of response regulator dephosphorylation by Rap phosphatases. PLoS Biol 9:e1000589 (2011) doi:10.1371/journal.pbio.1000589
